MNXR172127: pterin deaminase

Reaction: biolumazine + NH4(+) = H(+) + D-erythro-7,8-dihydrobiopterin + H2O
Mass and charge balanced.
Compounds:
- biolumazine (MNXM152838; metacycM:CPD-15310), C9H12N4O4, charge 0, SMILES C[C@H](O)[C@H](O)C1=CN=C2N=C(O)NC(O)C2=N1
- NH4(+) (MNXM729302; chebi:28938), H4N, charge 1, SMILES [H][N+]([H])([H])[H]
- H(+) (MNXM1; mnx:PROTON), H, charge 1, SMILES [H+]
- D-erythro-7,8-dihydrobiopterin (MNXM730233; chebi:15375), C9H13N5O3, charge 0, SMILES C[C@@H](O)[C@@H](O)C1=NC2=C(NC1)NC(N)=NC2=O
- H2O (WATER; mnx:WATER), H2O, charge 0, SMILES [H]O[H]
EC numbers: 3.5.4.11 (pterin deaminase)

The same reaction in each source database:
- SABIO-RK 14231: H2O + 7,8-Dihydrobiopterin = NH3 + 2,4-Dihydroxy-6-(1,2-dihydroxypropyl)-7,8-dihydropteridine
